Olfr1353 (MGI:MGI:3031187)
GO-CAM causal activity model. Organism: Mus musculus.

Annotated activities:
- Or7a37 acts causally upstream of or within sensory perception of smell [sequence alignment: PMID 14611657]
- Or7a37 acts causally upstream of or within G protein-coupled receptor signaling pathway [sequence alignment: PMID 14611657]
- Or7a37 has olfactory receptor activity [sequence alignment: PMID 14611657]
Other statements:
- Or7a37 (located in membrane) [sequence alignment: PMID 14611657]